Automatic matches of the figure's words to Homo sapiens gene names (unchecked): EGFR, SMAD3, MTOR

Caption: The basic research on chordoma. Chordoma studies mainly focus on the signaling pathway, brachyury, and non-coding RNAs. Various receptors and signaling pathways are dysregulated in chordoma; using imatinib, dastinib, and erotinib can inhibit the corresponding signaling pathways for targeted therapy. Brachyury plays a driving role in chordoma, causing a variety of malignant genes upregulated by binding to super enhancers. Non-coding RNAs are also dysregulated and lead to tumor progression.
Paper: The role of tumor immune microenvironment in chordoma: promising immunotherapy strategies. Jiuhui Xu, et al. Front Immunol. 2023;14(16):1257254. PMC10502727, F1
Pathway figure: Basic research on chordoma
